Organism: Mus musculus

Ligands in cell-cell communication lists:
- Klrd1 (Natural killer cells antigen CD94): listed by Baccin 2020, OmniPath ligrecextra; most lists have ligand and receptor the other way round; membrane ligand; curators' verdict: correct; PMID 18083576, 18448674; KEGG map 04650
- Klrc1: listed by Baccin 2020; membrane ligand; curators' verdict: correct; KEGG map 04650

Receptor: B2m
Protein name: Beta-2-microglobulin